growth factor binder
Organism: Homo sapiens
Source: UniProt_keyword, functional category of intercellular communication
Parent category: ligand regulator

Members (20):
CCN1, FGFBP1, FGFBP2, FGFBP3, HTRA1, IGFBP1, IGFBP2, IGFBP3, IGFBP4, IGFBP5, IGFBP6, IGFBP7, LRRC32, LTBP1, LTBP2, LTBP3, LTBP4, NRROS, RHBDF1, RHBDF2